2-acetamido-2-deoxy-D-glucopyranose 1-phosphate (Homo sapiens): relations recorded in Recon X
These relations were computed from reaction records, so a cited paper may support only one of the underlying steps.

2-acetamido-2-deoxy-D-glucopyranose 1-phosphate is produced from N-acetyl-D-glucosamine 6-phosphate(2-) [PMID 11004509].
2-acetamido-2-deoxy-D-glucopyranose 1-phosphate is used to produce N-acetyl-D-glucosamine 6-phosphate(2-) [PMID 11004509]; UDP-N-acetyl-alpha-D-glucosamine(2-) [PMID 9603950].
2-acetamido-2-deoxy-D-glucopyranose 1-phosphate reacts with UTP(4-) [PMID 9603950].